2''-O-acetyl-polygalacin D2
Homo sapiens, Comparative Toxicogenomics Database, MeSH C543853

Interactions in context:
- 2''-O-acetyl-polygalacin D2 inhibits the reaction [Tetradecanoylphorbol Acetate results in increased expression of MUC5AC mRNA] (PMID 25590691)
